EC 1.1.5.11: 1-butanol dehydrogenase (quinone)

Class: Oxidoreductases (EC 1.-.-.-) > Acting on the CH-OH group of donors (EC 1.1.-.-) > With a quinone or similar compound as acceptor (EC 1.1.5.-)
Reaction catalysed:
- butan-1-ol + a quinone = butanal + a quinol
Rhea reactions: butan-1-ol + a quinone = butanal + a quinol (RHEA:49808)
Comments:
- This periplasmic quinoprotein alcohol dehydrogenase, characterized from the bacterium Thauera butanivorans, is involved in butane degradation.
- It contains a tightly-bound pyrroloquinoline quinone (PQQ) cofactor. cf. EC 1.1.2.9.
Cofactors recorded on its proteins: pyrroloquinoline quinone (1), Ca(2+) (1)

Swiss-Prot proteins (1 in 1 organisms):
- Thauera butanivorans (strain ATCC 43655 / DSM 2080 / JCM 20651 / CCUG 51053 / NBRC 103042 / IAM 12574 / Bu B1211) (Pseudomonas butanovora): boh (Q9AGW3)
